Organism: Paraburkholderia xenovorans (strain LB400)

Sub-pathway: L-seryl-tRNA(Sec) from L-serine and tRNA(Sec)
Step 1 of 1: Serine--tRNA ligase, gene serS (Bxeno_A1012), UniProt Q143D9, EC 6.1.1.11
  tRNA(Ser) + L-serine + ATP = L-seryl-tRNA(Ser) + AMP + diphosphate + H(+) [RHEA:12292]
  tRNA(Sec) + L-serine + ATP = L-seryl-tRNA(Sec) + AMP + diphosphate + H(+) [RHEA:42580]
  Location: Cytoplasm
  Evidence for the pathway: by sequence model

Pathway: selenocysteinyl-tRNA(Sec) biosynthesis (aminoacyl-trna biosynthesis) in Paraburkholderia xenovorans (strain LB400).
